Reaction: Keratan sulfate I, degradation product 31 + sulfate = Keratan sulfate I, degradation product 30 + H2O
Not balanced or not checked.
Compounds:
- Keratan sulfate I, degradation product 31 (MNXM11990; biggM:ksi_deg31)
- sulfate (MNXM58; chebi:16189), O4S, charge -2, SMILES O=S(=O)([O-])[O-]
- Keratan sulfate I, degradation product 30 (MNXM8798; biggM:ksi_deg30)
- H2O (WATER; mnx:WATER), H2O, charge 0, SMILES [H]O[H]

The same reaction in each source database:
- BiGG: H+ + Keratan sulfate I, degradation product 31 + Sulfate = H2O H2O + Keratan sulfate I, degradation product 30

Names: N-acetylglucosamine-6-sulfatase, lysosomal

Source identifiers: BiGG S6TASE19ly
MetaNetX MNXR104218
